EC 1.1.1.198: (+)-borneol dehydrogenase (BRENDA) (part 2 of 2)

Ma, R.; Su, P.; Jin, B.; Guo, J.; Tian, M.; Mao, L.; Tang, J.; Chen, T.; Lai, C.; Zeng, W.; Cui, G.; Huang, L. Molecular cloning and functional identification of a high-efficiency (+)-borneol dehydrogenase from Cinnamomum camphora (L.) Presl (2021), Plant Physiol. Biochem., 158, 363-371 .
Organisms: Cinnamomum camphora
Natural substrates and products: (+)-borneol + NAD+ -> (+)-camphor + NADH + H+
Substrates and products: (-)-borneol + NAD+ -> (-)-camphor + NADH + H+
Cofactors: NAD+
KM: 0.0251 mM for (+)-borneol (isoform BDH3, at pH 8.5 and 30°C); 0.0369 mM for (-)-borneol (isoform BDH3, at pH 9.0 and 32°C)
kcat: 0.0021 s-1 for (-)-borneol (isoform BDH3, at pH 9.0 and 32°C); 0.0054 s-1 for (+)-borneol (isoform BDH3, at pH 8.5 and 30°C)
kcat/KM: 0.056 mM-1 s-1 for (-)-borneol (isoform BDH3, at pH 9.0 and 32°C); 0.22 mM-1 s-1 for (+)-borneol (isoform BDH3, at pH 8.5 and 30°C)
Source tissue: leaf
pH optimum: 8.5 (highest activity value for (+)-borneol at pH 8.5); 9 (highest activity value for (-)-borneol at pH 9.0)
Temperature optimum: 9 °C (highest activity value for (-)-borneol at 32°C); 30 °C (highest activity value for (+)-borneol at pH 30°C)
Cloning: expressed in Escherichia coli Transetta (DE3) cells
Purification: Ni-NTA affinity column chromatography
Names used: BDH3

Khine, A.A.; Lu, P.C.; Ko, T.P.; Huang, K.F.; Chen, H.P. Cloning, expression, identification and characterization of borneol dehydrogenase isozymes in Pseudomonas sp. TCU-HL1 (2020), Protein Expr. Purif., 175, 105715 .
Organisms: Pseudomonas sp. TCU-HL1
Protein: A0A1B3EB36 (A0A1B3EB36: isoform BDH1)
Natural substrates and products: (+)-borneol + NAD+ -> (+)-camphor + NADH + H+
Substrates and products: (+)-borneol + NAD+ -> (+)-camphor + NADH + H+ (the enzyme prefers to degrade (+)-borneol, rather than (-)-borneol); (-)-borneol + NAD+ -> (-)-camphor + NADH + H+; enzyme additionally catalyzes the reaction with (-)-borneol, reaction of EC 1.1.1.227. (+)-Borneol is the preferred substrate
Cofactors: NAD+
Inhibitors (-): (+)-Camphor; (-)-Camphor
Ki: 0.07 mM for (+)-Camphor (soluble isoform BDH1, at pH 7.0, temperature not specified in the publication); 0.07 mM for (+)-Camphor (soluble recombinant protein, pH 7, 25°C); 0.08 mM for (-)-Camphor (soluble isoform BDH1, at pH 7.0, temperature not specified in the publication); 0.16 mM for (+)-Camphor (isoform BDH2, at pH 7.0, temperature not specified in the publication); 0.16 mM for (+)-Camphor (refolded recombinant protein, pH 7, 25°C); 0.52 mM for (-)-Camphor (isoform BDH2, at pH 7.0, temperature not specified in the publication)
KM: 0.07 mM for (+)-borneol (isoform BDH2, at pH 7.0, temperature not specified in the publication); 0.09 mM for (+)-borneol (soluble isoform BDH1, at pH 7.0, temperature not specified in the publication); 0.09 mM for (+)-borneol (soluble recombinant protein, pH 7, 25°C); 0.12 mM for (-)-borneol (refolded isoform BDH1, at pH 7.0, temperature not specified in the publication); 0.12 mM for (+)-borneol (refolded isoform BDH1, at pH 7.0, temperature not specified in the publication); 0.12 mM for (+)-borneol (refolded recombinant protein, pH 7, 25°C); 0.21 mM for (-)-borneol (soluble isoform BDH1, at pH 7.0, temperature not specified in the publication); 1.5 mM for (-)-borneol (isoform BDH2, at pH 7.0, temperature not specified in the publication)
kcat: 0.38 s-1 for (-)-borneol (refolded isoform BDH1, at pH 7.0, temperature not specified in the publication); 0.5 s-1 for (+)-borneol (refolded isoform BDH1, at pH 7.0, temperature not specified in the publication); 0.5 s-1 for (+)-borneol (refolded recombinant protein, pH 7, 25°C); 12.4 s-1 for (-)-borneol (soluble isoform BDH1, at pH 7.0, temperature not specified in the publication); 17 s-1 for (+)-borneol (soluble isoform BDH1, at pH 7.0, temperature not specified in the publication); 17 s-1 for (+)-borneol (soluble recombinant protein, pH 7, 25°C); 18.5 s-1 for (-)-borneol (isoform BDH2, at pH 7.0, temperature not specified in the publication); 27.8 s-1 for (+)-borneol (isoform BDH2, at pH 7.0, temperature not specified in the publication)
Subunits: x * about 30000, isoform BDH1, SDS-PAGE; x * about 35000, isoform BDH2, SDS-PAGE
Cloning: expression in Escherichia coli
Purification: ammonium sulfate precipitation, phenyl Sepharose column chromatography and Q-Sepharose column chromatography; production of enzyme in the form of inclusion body in Escherichia coli. The refolded BDH1 tends to precipitate. Insoluble recombinant BDH1 is converted into a soluble form by adding glycerol in LB medium
Application: synthesis (production of enzyme in the form of inclusion body in Escherichia coli. The refolded BDH1 tends to precipitate. Insoluble recombinant BDH1 is converted into a soluble form by adding glycerol in LB medium)
Names used: BDH1; BDH1 (isoform); BDH2 (isoform); THL1_4180